Ortholog: zinc transport system permease protein
KEGG ortholog K09816
Symbol: znuB

## Pathways
- ABC transporters (map02010)

## Functional classification
- KEGG Orthology (KO) > Brite Hierarchies > Protein families: signaling and cellular processes > Transporters
- Transporters > ABC transporters, prokaryotic type > Metallic cation, iron-siderophore and vitamin B12 transporters > Zinc transporter

## Genes in model organisms
- Escherichia coli K-12 MG1655: znuB
- Bacillus subtilis subsp. subtilis 168: adcB
- Pseudomonas aeruginosa PAO1: PA2409, znuB
- Synechocystis sp. PCC 6803: slr2045

## Cross-references
- COG: COG1108
- TC: 3.A.1.15.3 3.A.1.15.5 3.A.1.15.11 3.A.1.15.13 3.A.1.15.18

## References
- Patzer SI and Hantke K. The ZnuABC high-affinity zinc uptake system and its regulator Zur in Escherichia coli. Mol Microbiol 28:1199-210 (1998) PMID:9680209
- Gaballa A and Helmann JD. Identification of a zinc-specific metalloregulatory protein, Zur, controlling zinc transport operons in Bacillus subtilis. J Bacteriol 180:5815-21 (1998) PMID:9811636
- Dintilhac A et al. Competence and virulence of Streptococcus pneumoniae: Adc and PsaA mutants exhibit a requirement for Zn and Mn resulting from inactivation of putative ABC metal permeases. Mol Microbiol 25:727-39 (1997) PMID:9379902
